Relations between molecules in a Homo sapiens pathway from PathBank.
The pairs below are inferred automatically from reactions and complexes. Any citations are for those, not for the pair itself.

- histamine affects HRH1 [PMID 2419744, 11238657, 12147327, 16354729, 18360087, 23333628].
- 1-phosphatidyl-1D-myo-inositol 4,5-bisphosphate is consumed under control of PLCB1 [PMID 11672421, 11752597, 15219998, 15343367, 17376402].
- 1-phosphatidyl-1D-myo-inositol 4,5-bisphosphate is used to produce 1D-myo-inositol 1,4,5-trisphosphate [PMID 7486687, 10579907, 11399424, 11672421, 11752597, 13678960 and 5 more]; 1,2-diacyl-sn-glycerol.
- PLCB1 controls production of 1D-myo-inositol 1,4,5-trisphosphate [PMID 1319997, 1328213, 1708307, 2558572, 3144974, 7683662 and 35 more]; 1,2-diacyl-sn-glycerol [PMID 1333955, 1374290, 1376928, 1599430, 1644792, 1705565 and 20 more].
- ITPR1 controls transport of the chemical calcium(2+) [PMID 1693919, 11413485, 12471263, 15545263, 16920709, 17429043 and 5 more].
- Found in complexes with one another: GNAQ, GNB1, GNG2, HRH1 [PMID 7972043, 9238069, 10518015, 15004227, 15782186, 16099817 and 3 more].
- GNAQ interacts with PLCB1 [PMID 11753430, 12193606, 16754659].
- NFKB1 interacts with PRKCB.

Genes (8): GNAQ, GNB1, GNG2, HRH1, ITPR1, NFKB1, PLCB1, PRKCB
Small molecules (5): 1,2-diacyl-sn-glycerol; 1-phosphatidyl-1D-myo-inositol 4,5-bisphosphate; 1D-myo-inositol 1,4,5-trisphosphate; calcium(2+); histamine

Pathway: Pyrrobutamine H1-Antihistamine Action